HNF4A: pathway-derived functional interactions
Reactome functional interaction network. Organism: Homo sapiens.

HNF4A acts on [expression control] ACOT13, ACOX1, ACSL5, ACSM3, AFAP1L2, AGT, AIG1, AJUBA, ALDH1A2, ANG, ANKS4B, APOA1, APOA4, APOB, APOC2, APOC3, APOL4, APOM, ASAH2, ASGR1, ASPSCR1, B3GALT1, BDH1, BRCA1, BSCL2, C1GALT1, C3, CDS2, CES1, CHD2, CTCFL, CTDSP1, CX3CL1, CYP27A1, DCAF11, DEAF1, DHRS2, DHRS3, DIDO1, DLK1, EPHX2, ETV4, EZH2, F10, F3, FDFT1, FGFR2, FTH1, FUT5, FZD2, FZD5, G6PC1, GATA1, GNG4, GTF2H2, GTSF1, H1-3, H1-4, H1-6, H2AC4, H2AC6, H3C1, HADHA, HADHB, HCFC1, HEMGN, HNF1A, HOXB9, ID1, IL1RN, IL2RG, IRF2BP2, ITGB1BP1, KANSL1, KCTD1, KDM5B, KLF1, KRT6A, LBX2, LCAT, LEF1, LIME1, LRIF1, MAGEA12, MGST2, MOGAT3, MYB, NACC1, NELFE, NEU4, NFATC3, NFE2, NFE2L2, NFKBIA, NHERF1, NHSL3, NOSTRIN, NOTCH3, NR0B2, NR1D1, NR1I3, NSD2, OSBPL10, PCGF5, PCK1, PECR, PIK3CG, PIM1, PINK1, PKLR, PLCD1, PLG, POLR2B, POLR2H, PPP2R5C, PRKCB, RECQL5, RHOXF2, RHOXF2B, SARM1, SEBOX, SERPINA1, SH2D2A, SLC2A4RG, SLC38A3, SLC40A1, SLC4A1, SMYD3, SOAT2, SP5, SRC, SRCAP, SRPK2, STAT5A, STAT5B, STK4, SYNJ2, TDP2, TEX15, TLCD3B, TNFSF11, TP53INP2, TRIM15, UGT2B10, USP9X, VAMP5, ZNF131, ZNF175, ZNF184, ZNF219.
HNF4A acts on [expression control] ZNF460, ZNF587, ZNF805, ZNF823.
HNF4A acts on and is acted on by [activation, expression control] HDAC1.
HNF4A acts on and is acted on by [expression control, same reaction] FOXA1.
HNF4A inhibits (-) [inhibition, predicted, same complex, shared input] CTNNB1.
HNF4A inhibits (-) and is acted on by [expression control, inhibition, same complex, shared input] SMAD4.
HNF4A is acted on by [activation] MAPK8.
HNF4A is acted on by [expression control, same complex, shared input] SMAD3.
HNF4A is acted on by [expression control, same reaction] EP300, FOXA2.
HNF4A is acted on by [expression control] HNF4G, JUND, PPARGC1A, RXRA, SP1, TAL1, TCF12, TCF7L2.
HNF4A is functionally linked, without direction, to [predicted, same complex, same reaction] NCOA3.
HNF4A is functionally linked, without direction, to [same complex, same reaction] CTBP1.
HNF4A is functionally linked, without direction, to [same complex, shared input] MAL, MED1, NCOR1, NCOR2.
HNF4A is functionally linked, without direction, to [same reaction] ARNT, CEBPA, CEBPB, CEBPD, CREBBP, FOXA3, HIF1A, MAPK3.
HNF4A is inhibited by (-) [inhibition] NLK.